S-adenosyl-L-methionine biosynthesis in Methanococcus vannielii (strain ATCC 35089 / DSM 1224 / JCM 13029 / OCM 148 / SB)

Class: Amino-acid biosynthesis

Member: 5'-deoxyadenosine deaminase, gene dadD (Mevan_0800), UniProt A6UQD4, EC 3.5.4.41, 3.5.4.31, 3.5.4.4, 3.5.4.28
  5'-deoxyadenosine + H2O + H(+) => 5'-deoxyinosine + NH4(+) [RHEA:42892]
  S-adenosyl-L-homocysteine + H2O + H(+) => S-inosyl-L-homocysteine + NH4(+) [RHEA:20716]
  S-methyl-5'-thioadenosine + H2O + H(+) => S-methyl-5'-thioinosine + NH4(+) [RHEA:25025]
  adenosine + H2O + H(+) => inosine + NH4(+) [RHEA:24408]
  Cofactors: Zn(2+)
  Evidence for the pathway: by sequence model

Sub-pathway: S-adenosyl-L-methionine from L-methionine
Step 1 of 1: S-adenosylmethionine synthase, gene mat (Mevan_0945), UniProt A6UQS6, EC 2.5.1.6
  L-methionine + ATP + H2O = S-adenosyl-L-methionine + phosphate + diphosphate [RHEA:21080]
  Cofactors: Mg(2+)
  Evidence for the pathway: by sequence model
